MNXR201638: reaction in the MetaNetX namespace

Reaction: PMF [side 1] + (S)-3-hydroxybutanoate [side 1] = PMF [side 2] + (S)-3-hydroxybutanoate [side 2]
Mass and charge balanced. Transport between compartments.
Compounds:
- PMF (MNXM01; mnx:PMF), H, charge 1, SMILES [H+]
- (S)-3-hydroxybutanoate (MNXM1104966; chebi:11047), C4H7O3, charge -1, SMILES C[C@H](O)CC(=O)[O-]

The same reaction in each source database:
- Rhea 71871: (S)-3-hydroxybutanoate(out) + H(+)(out) = (S)-3-hydroxybutanoate(in) + H(+)(in)
